EC 2.4.1.361: GDP-mannose:di-myo-inositol-1,3'-phosphate beta-1,2-mannosyltransferase (BRENDA)
Reaction: 2 GDP-alpha-D-mannose + = 2 GDP +
Synonyms: MDIP synthase, TM_0359

Rodrigues, M.; Borges, N.; Almeida, C.; Lamosa, P.; Santos, H. A unique beta-1,2-mannosyltransferase of Thermotoga maritima that uses di-myo-inositol phosphate as the mannosyl acceptor (2009), J. Bacteriol., 191, 6105-6115 .
Organisms: Thermotoga maritima, Thermotoga maritima DSM 3109
Protein: mds (Q9WYJ4) [Thermotoga maritima, Thermotoga maritima DSM 3109]
Natural substrates and products: GDP-alpha-D-mannose + 2-O-beta-D-mannosyl-di-myo-inositol-1,3'-phosphate -> GDP + 2-O-(beta-D-mannosyl-(1->2)-beta-D-mannosyl)-di-myo-inositol-1,3'-phosphate (the enzyme is involved in the synthesis of the solutes 2-O-beta-D-mannosyl-di-myo-inositol-1,3'-phosphate and 2-O-(beta-D-mannosyl-(1->2)-beta-D-mannosyl)-di-myo-inositol-1,3'-phosphate) [Thermotoga maritima, Thermotoga maritima DSM 3109]; GDP-alpha-D-mannose + di-myo-inositol-1,3'-phosphate -> GDP + 2-O-beta-D-mannosyl-di-myo-inositol-1,3'-phosphate (the enzyme is involved in the synthesis of the solutes 2-O-beta-D-mannosyl-di-myo-inositol-1,3'-phosphate and 2-O-(beta-D-mannosyl-(1->2)-beta-D-mannosyl)-di-myo-inositol-1,3'-phosphate) [Thermotoga maritima, Thermotoga maritima DSM 3109]
Substrates and products: GDP-alpha-D-mannose + 2-O-beta-D-mannosyl-di-myo-inositol-1,3'-phosphate -> GDP + 2-O-(beta-D-mannosyl-(1->2)-beta-D-mannosyl)-di-myo-inositol-1,3'-phosphate (minor amounts of the tri-mannosylated form are also detected) [Thermotoga maritima, Thermotoga maritima DSM 3109]; GDP-alpha-D-mannose + di-myo-inositol-1,3'-phosphate -> GDP + 2-O-beta-D-mannosyl-di-myo-inositol-1,3'-phosphate (no activity with ADP-glucose, GDP-glucose, UDP-glucose, and TDP-glucose as glycosyl donor) [Thermotoga maritima, Thermotoga maritima DSM 3109]
Metals and ions: Mg2+ (required for maximal activity, 10 mM activates 3.3fold) [Thermotoga maritima]
Inhibitors (-): NaCl (400 mM, 49% inhibition) [Thermotoga maritima]
KM: 0.7 mM for GDP-alpha-D-mannose (pH 7.6, 95°C) [Thermotoga maritima]; 16 mM for di-myo-inositol-1,3'-phosphate (pH 7.6, 95°C) [Thermotoga maritima]
Function: metabolism (the enzyme is involved in the synthesis of the solutes 2-O-beta-D-mannosyl-di-myo-inositol-1,3'-phosphate and 2-O-(beta-D-mannosyl-(1->2)-beta-D-mannosyl)-di-myo-inositol-1,3'-phosphate. In cells grown under heat stress, 2-O-beta-D-mannosyl-di-myo-inositol-1,3'-phosphate is the major solute, accounting for 43% of the total pool. 2-O-beta-D-Mannosyl-di-myo-inositol-1,3'-phosphate and 2-O-(beta-D-mannosyl-(1->2)-beta-D-mannosyl)-di-myo-inositol-1,3'-phosphate accumulate to similar levels, each corresponding to 11.5% of the total pool) [Thermotoga maritima]
pH optimum: 7.6 (assay at) [Thermotoga maritima]
Temperature optimum: 80 °C (assay at) [Thermotoga maritima]; 95 °C [Thermotoga maritima]
Temperature range: 80-100 °C (80°C: about 40% of maximal activity, 100°C: about 65% of maximal activity) [Thermotoga maritima]
Cloning: expression in Escherichia coli [Thermotoga maritima]
Names used: MDIP synthase [Thermotoga maritima]; TM_0359 [Thermotoga maritima]